Organism: Homo sapiens

Regulation collected from pathway and interaction resources:
1. AR (Androgen receptor) regulates transcription of [this gene product] [HTRIdb; PMID 20610535]
2. FOXP3 (Forkhead box protein P3) regulates transcription of [this gene product] [HTRIdb; PMID 20554955]
3. TP63 (Tumor protein 63) induces transcription of [this gene product] [HTRI, HTRIdb, DoRothEA confidence D; PMID 17521434]
4. Binding partners, no direction known: DKC1 [BioGRID, HINT, IntAct; PMID 25553844, 22085966, 29178645, 33961781]

Intercellular roles and location: intracellular

Target: SHQ1
Identifier: Q6PI26
Protein name: Protein SHQ1 homolog